GMP biosynthesis in Francisella tularensis subsp. holarctica (strain OSU18)

Class: Purine metabolism

Sub-pathway: GMP from XMP (L-Gln route)
Step 1 of 1: GMP synthase [glutamine-hydrolyzing], gene guaA (FTH_1046), UniProt Q0BLV0, EC 6.3.5.2
  XMP + L-glutamine + ATP + H2O = GMP + L-glutamate + AMP + diphosphate + 2 H(+) [RHEA:11680]
  Function: Catalyzes the synthesis of GMP from XMP.
  Evidence for the pathway: by sequence model
